# cnrF

Organism: Dictyostelium discoideum
Source: Gene Ontology annotations (dictyBase)

Regulated targets (1):
- rab11A (P36412), Rab GTPase: target of GTPase activator activity, direct assay, PMID 24335649

Regulator gene: DDB_G0276119, EF-hand domain-containing protein
